IL36B (Homo sapiens): relations recorded in Comparative Toxicogenomics Database
Pathway Commons computed the links between genes from records about chemicals. Many just mean that two genes share a chemical or a treatment in the cited papers.

IL36B is affected by Archazolid B [PMID 25218289]; CGP 52608 [PMID 28238834]; Lactic Acid [PMID 30851411]; N(alpha)-methyl-L-tryptophan [PMID 31054353]; Resveratrol [PMID 23557933]; S-(1,2-dichlorovinyl)-L-cysteine [PMID 35811015]; benzo[a]pyrene [PMID 27901495]; bisphenol A [PMID 31601247]; lipopolysaccharide [PMID 35811015]; nickel dichloride [PMID 23090859]; ozone [PMID 23033980]; triclosan [PMID 20507366].
IL36B is in a complex with RORA.